Inositol 1,4,5-trisphosphate receptor type 1 (gene ITPR1, UniProt Q9TU34, BMDBP01337)

Organism: Bos taurus
Type: enzyme
General function: Involved in calcium ion binding
Specific function: Intracellular channel that mediates calcium release from the endoplasmic reticulum following stimulation by inositol 1,4,5-trisphosphate. Involved in the regulation of epithelial secretion of electrolytes and fluid through the interaction with AHCYL1 Plays a role in ER stress-induced apoptosis. Cytoplasmic calcium released from the ER triggers apoptosis by the activation of CaM kinase II, eventually leading to the activation of downstream apoptosis pathways.

Associated metabolites
Calcium; Cyclic GMP; Inositol 1,4,5-trisphosphate